Relations of Homo sapiens TTTY9A in Comparative Toxicogenomics Database, through Pathway Commons

TTTY9A is affected by aflatoxin B1 [PMID 27153756].